Biomass and maintenance functions in Homo sapiens
Subsystem of iAT_PLT_636, a genome-scale metabolic model of Homo sapiens. It holds 1 reaction.

reaction | equation | compartment | EC | gene rule | PMID
ATPM: ATP maintenance requirement | ATP + H2O <=> ADP + H+ + Phosphate | cytosol | 3.6.1.5, 3.6.3.34, 3.6.3.20, 3.6.3.53, 3.6.3.8, 3.6.3.32, 3.6.4.12, 3.6.3.48, 3.6.3.40, 3.6.3.9, 3.6.3.23, 3.6.3.22, 3.6.3.54, 3.6.3.1, 3.6.1.8, 3.6.3.29, 3.6.3.17, 3.6.3.50, 3.6.3.39, 3.6.3.19, 3.6.3.4, 3.6.3.35, 3.6.3.16, 3.6.4.4, 3.6.3.37, 3.6.4.8, 3.6.3.31, 3.6.3.6, 3.6.4.5, 3.6.3.52, 3.6.3.2, 3.6.3.14, 3.6.3.51, 3.6.3.25, 3.6.3.38, 3.6.3.33, 3.6.3.43, 3.6.4.10, 3.6.4.13, 3.6.3.3, 3.6.3.10, 3.6.3.24, 3.6.3.44, 3.6.3.15, 3.6.3.5, 3.6.1.3, 3.6.1.15, 3.6.4.2, 3.6.4.3, 3.6.3.42, 3.6.3.11, 3.6.3.28, 3.6.3.30, 3.6.4.1, 3.6.4.11, 3.6.3.47, 3.6.4.6, 3.6.3.36, 3.6.3.21, 3.6.3.12, 3.6.3.18, 3.6.3.26, 3.6.3.27, 3.6.3.7, 3.6.4.9, 3.6.4.7, 3.6.3.46, 3.6.3.41, 3.6.3.49 | - | -